De novo biosynthesis of pyrimidine deoxyribonucleotides
Saccharomyces cerevisiae pathway, WikiPathways WP36
Classified as: classic metabolic pathway; de novo pyrimidine biosynthetic pathway

Deoxyribonucleoside triphosphates (dNTPs) are the monomeric building blocks of DNA. In all cellular organisms, synthesis of the four canonical dNTPs (dATP, dGTP, dCTP, dTTP) required for DNA replication and repair involves the action of ribonucleotide reductase, which converts ribonucleotides to their corresponding deoxy- forms by substituting their 2-hydroxyl group with a hydrogen atom. S. cerevisiae contains a class Ia RNR that is composed of two large and two small subunits. RNR2 and RNR4 encode the small subunits, while the large subunits are encoded by either RNR1 (major isoform) or RNR3 (minor isoform). Budding yeast RNR accepts ribonucleoside diphosphates (e.g. ADP, UDP) as substrate and converts them to their corresponding deoxy- forms (e.g. dADP, dUDP). These dNDPs can then be phosphorylated by NDP kinase (Ynk1p) to yield dNTPs. In contrast to the class I RNRs in yeast and other eukaryotes, class II and class III RNRs found in archaea and many bacteria can produce dNTPs directly by using NTPs as substrates.

Source: yeastgenome

Steps of the pathway:
- dCMP + ATP is converted to dCDP + ADP (catalysed by (2.7.4.13, 2.7.4.14, 2.7.4.25))
- dCDP + ATP is converted to dCTP + ADP (catalysed by YNK1)
- dCTP + (H₂O, H⁺) leads to dUTP + NH3 (catalysed by 3.5.4.13)
- dUTP + H₂O is converted to dUMP + (diphosphate, H⁺) (catalysed by DUT1)
- dUMP + 5,10-methylene-THF is converted to dTMP + 7,8-dihydrofolate (catalysed by CDC21)
- dTMP + ATP + ADP is converted to dTDP (catalysed by CDC8)
- dTDP + ATP is converted to dTTP + ADP (catalysed by YNK1)
- CDP + reduced thioredoxin is converted to dCDP + (H₂O, oxidized thioredoxin) (catalysed by (RNR3, RNR1, RNR2, RNR4))
- UDP + reduced thioredoxin + (oxidized thioredoxin, H₂O) is converted to dUDP (catalysed by (RNR4, RNR1, RNR3, RNR2))
- dUDP + ATP is converted to dUTP + ADP (catalysed by YNK1)
- dUMP + ATP is converted to dUDP + ADP (catalysed by CDC8)

Gene products (8): CDC8, RNR4, RNR3, CDC21, RNR1, RNR2, YNK1, DUT1

Small molecules: dTTP, UDP, H₂O, oxidized thioredoxin, NH3, reduced thioredoxin, 7,8-dihydrofolate, dUDP, dUTP, dUMP (CAS 964-26-1), 5,10-methylene-THF (CAS 31690-11-6), ATP (CAS 1927-31-7), H⁺ (ChEBI 15378), ADP (CAS 58-64-0), dCMP (CAS 1032-65-1), diphosphate (ChEBI 29888), dCTP (CAS 2056-98-6), dCDP (CAS 800-73-7), dTMP (CAS 365-07-1), CDP (CAS 63-38-7), dTDP (CAS 491-97-4)

References:
- de novo biosynthesis of pyrimidine deoxyribonucleotides YeastGenome. URL https://pathway.yeastgenome.org/YEAST/NEW-IMAGE?type=NIL&object=YEAST-DE-NOVO-PYRMID-DNT